YMC1 (SGD:S000006262)
GO-CAM causal activity model. Organism: Saccharomyces cerevisiae S288C.

Annotated activities:
- YMC1 has glycine transmembrane transporter activity [PMID 26821380]
- YMC1 acts in glycine import into mitochondrion [PMID 26821380]
- YMC1 acts in mitochondrial transport [PMID 16140254]
- YMC1 acts in heme biosynthetic process [PMID 26821380]
- YMC1 has transmembrane transporter activity [PMID 16140254]
Other statements:
- YMC1 (located in mitochondrion) [PMID 24769239]